# Prostaglandin D2
Organism: Mus musculus

Receptors in cell-cell communication lists:
1. Ptgdr (Prostaglandin D2 receptor): listed by MEBOCOST; metabolite receptor; PMID 34389612
2. Ptgdr2 (Prostaglandin D2 receptor 2): listed by MEBOCOST; metabolite receptor; PMID 29604141
3. Ptger1 (Prostaglandin E2 receptor EP1 subtype): listed by MEBOCOST; metabolite receptor
4. Ptger2 (Prostaglandin E2 receptor EP2 subtype): listed by MEBOCOST; metabolite receptor
5. Ptger4 (Prostaglandin E2 receptor EP4 subtype): listed by MEBOCOST; metabolite receptor
6. Ptgfr (Prostaglandin F2-alpha receptor): listed by MEBOCOST; metabolite receptor